Compound: 3-Hydroxy-4H-pyrid-4-one
KEGG compound C03927
Also called: 3-Hydroxypyridin-4(1H)-one; 3-Hydroxy-4(1H)-pyridinone

[Properties]
* Formula: C5H5NO2
* Exact mass: 111.0320
* Mol weight: 111.10

[Reactions]
* L-Mimosine + H2O <=> 3-Hydroxy-4H-pyrid-4-one + Pyruvate + Ammonia (R04350, EC 4.3.3.8)
* L-Mimosine <=> 3-Hydroxy-4H-pyrid-4-one + Dehydroalanine (R13116, EC 4.3.3.8)

[Cross-references]
* CAS: 1121-23-9
* PubChem: 6655
* ChEBI: 28630
* NIKKAJI: J557.997J
